A biosynthetic gene cluster
Organism: Streptomyces filamentosus NRRL 15998 (NCBI taxon 457431)
Biosynthetic class: ribosomal, RiPP (RiPP type Lanthipeptide; peptidases SSGG_RS13150)
Locus: NZ_DS999644.1, positions 4445108-4451653
Annotation: completeness complete, quality questionable.

There is a second propeptide with locus tag SSGG_RS13160, the production of which was not observed during extraction of solid culture. The sequence is MDIVRSWKDADYRLSLGSEAPAHPSGEGLTAITDEELTEINGAGSGVLGTLGCCSCLPWYSGWTVCGLACNPGKPCKN\n

Genes, in cluster order
- SSGG_RS13165 (WP_006126649.1; 73 aa, + strand): mersacidin/lichenicidin family type 2 lantibiotic
- SSGG_RS13160 (WP_010071700.1; 78 aa, + strand): mersacidin/lichenicidin family type 2 lantibiotic
- SSGG_RS13155 (WP_010071701.1; 1104 aa, + strand): type 2 lanthipeptide synthetase LanM family protein. predicted role: biosynthetic; domains DUF4135, LANC_like
- SSGG_RS37390 (WP_006126652.1; 63 aa, + strand): hypothetical protein
- SSGG_RS13150 (WP_010071703.1; 715 aa, + strand): peptidase domain-containing ABC transporter. predicted role: transport; domains Peptidase_C39

References: PMID 21983601

This cluster makes SRO15-3108 (MIBiG BGC0000554).

Compounds
- SRO15-3108